Pathway figure: Biosynthetic pathway of l-threonine and its regulation in C
Paper: Reduction of Feedback Inhibition in Homoserine Kinase (ThrB) of Corynebacterium glutamicum Enhances l-Threonine Biosynthesis. Cecile Petit, et al. ACS Omega. 2018 Jan 31;3(1):1178-1186. PMC6045374, F1

Caption: Biosynthetic pathway of l-threonine and its regulation in C. glutamicum. l-Threonine regulates its own biosynthetic pathway by allosterically inhibiting aspartate kinase (LysC) and homoserine dehydrogenase (Hom) in a noncompetitive manner and homoserine kinase (ThrB) as a competitive inhibitor (shown in broken lines). Solid lines indicate branch pathways related to the l-threonine biosynthetic pathway.
